Models for potential interaction between Toll-like receptor 4 (TLR4) and protease-activated receptor 2 (PAR2).(A) Direct interaction at the plasma membrane model
Toll-like receptor 4 and protease-activated receptor 2 in physiology and pathophysiology of the nervous system: more than just receptor cooperation?. Darius Widera, et al. Neural Regen Res. 2019 Jul;14(7):1196-1201. PMC6425834, F2

Models for potential interaction between Toll-like receptor 4 (TLR4) and protease-activated receptor 2 (PAR2).(A) Direct interaction at the plasma membrane model. This model proposes that in absence of TLR4, PAR2 activates the myeloid of differentiation primary response gene 88 (MyD88) independent signaling culminating in expression of its anti-inflammatory target genes. However, this model is based on data from experiment involving synthetic activating peptides and does not consider the significant differences between membrane-initiated and endosomal PAP2 and TLR4 signaling (Rallabhandi et al., 2008). (B) Alternative model of direct interaction in endosomes. In this model, PAR2 and TLR4 interact in the plasma membrane and, after internalisation, within endosomes. Membrane bound heterooligomers of PAR2 and TLR4 signal via the MyD88-dependent signaling cascade, whereas the endosomal heterooligomers activate the MyD88-independent signaling pathway. This model considers the proposed direct interaction between TLR4 and PAR2, recognises the differences between membrane initiated and endosomal signaling cascades and could explain the controversial role of the TLR4/PAR2 interaction in modulating pro- and anti-inflammation. (C) Signaling crosstalk model. PAR2 signaling cascade could cross-talk to the TLR4 signaling pathway through the ability of rapidly accelerated fibrosarcoma-1 (raf-1) to (cross-) activate tumor necrosis factor receptor associated factor 6 (TRAF6) which in turn could result in modulation of nuclear factor kappa-light-chain-enhancer of activated B cells (NF-κB) activity. On the other hand, TLR4 could cross-activate the PAR2 signaling cascade via transforming growth factor activated kinase-1 (TAK1)-mediated activation of extracellular-regulated protein kinases (ERK1/2) and subsequent regulation of activating peptide1 (AP1) activity. Overall, this model suggests a signaling crosstalk between PAR2 and TLR4-mediated signaling without a direct interaction of both receptors. LPS: Lipopolysaccharide; MEK: mitogen-activated protein kinase kinase; IL: interleukin; β-arr: β-arrestins; TRIF: Toll/IL-1 receptor-domain containing adaptor inducing interferon; TRAM: TRIF-related adapter molecule; MD2: myeloid of differentiation protein 2; IRF3: interferon regulatory transcription factor 3; TNF-α: tumor necrosis factor-alpha; NEMO: NF-κB essential modulator; IKK: inhibitor of nuclear factor kappa-B kinase; IκB: inhibitor of κB.

Text mining of the figure suggests these Homo sapiens genes: TLR4, CD14, IRF3, MYD88, TRAF6, TRAF3, TBK1
